Candidate Homo sapiens genes, from OCR of the figure and alias matching: EZH2, CCNI2, FANCA, HUS1, PTGS2, MAPK3, MAPKAPK2, MSH2, ATR, ATM, FANCC, ASPM, POLE

Caption: Gene expression changes in cell cycle pathways.
Paper: Molecular signature and pathway analysis of human primary squamous and adenocarcinoma lung cancers. Nikolai Daraselia, et al. Am J Cancer Res. 2012;2(1):93-103. PMC3238469, Figure 2
Pathway figure: Gene expression changes in cell cycle pathways
